Possible Homo sapiens genes, matched automatically to the figure's text: SMAD4, SMAD7, SKI
Possible Mus musculus genes, matched automatically to the figure's text: Smad4, Smad7, Ski

Caption: Schematic overview of the transforming growth factor (TGF)-β signaling pathway. Binding of TGF-β to its type II receptor (TGF-β RII) (1) attracts the TGF-β type I receptor (TGF-β RI) (2) and leads to formation of a receptor complex (3) and phosphorylation of TGF-β RI (4). Thus activated, TGF-β RI in turn phosphorylates a receptor-activated Smad (R-Smad) (4), allowing this protein to associate with Smad4 and move into the nucleus (5). Once in the nucleus, this Smad complex associates with DNA-binding proteins (6) to activate the transcription of specific target genes (7). Negative regulators of this signaling pathway are indicated in red. * and ** indicate mechanisms by which Smad7 antagonizes TGF-β signaling in the cytoplasm and in the nucleus respectively.
Paper: The Dual Role of Smad7 in the Control of Cancer Growth and Metastasis. Carmine Stolfi, et al. Int J Mol Sci. 2013 Dec;14(12):23774-23790. PMC3876077, F1
Pathway figure: Schematic overview of the transforming growth factor (TGF)B signaling pathway
